# pyrimidine nucleoside transport protein
KEGG ortholog K11536
Symbol: SLC28A

Diseases:
Uridine-cytidineuria (H03086)

Functional classification:
KEGG Orthology (KO) > Brite Hierarchies > Protein families: signaling and cellular processes > Transporters
Transporters > Solute carrier family (SLC) > SLC28: Na+-coupled nucleoside transporter

Genes in model organisms:
Homo sapiens (human): SLC28A3, SLC28A2, SLC28A1
Mus musculus (house mouse): Slc28a3, Slc28a2, Slc28a2b, Slc28a1
Drosophila melanogaster (fruit fly): CNT1, CNT2
Caenorhabditis elegans (nematode): slc-28.1, slc-28.2
Rattus norvegicus (rat): Slc28a1, 120101643, Slc28a3, Slc28a2
Danio rerio (zebrafish): slc28a1

Cross-references:
GO: 0005415
TC: 2.A.41.2

References:
Rodriguez-Mulero S et al. Expression of concentrative nucleoside transporters SLC28 (CNT1, CNT2, and CNT3) along the rat nephron: effect of diabetes. Kidney Int 68:665-72 (2005) doi:10.1111/j.1523-1755.2005.00444.x
